Organism: Homo sapiens

Receptors in cell-cell communication lists:
- LAG3 (Lymphocyte activation gene 3 protein): listed by ICELLNET v2; Checkpoint: Lag3; PMID 26927206, 22437870

Ligand: HLA-DRB6